methyl carbamate
Mus musculus, Comparative Toxicogenomics Database, MeSH C036868

Methyl carbamate results in increased expression of mRNA:
- Arid3a, Cyp2j6, Il7, Pld3, S100a4, Tph1 (PMID 15612046)

Methyl carbamate results in decreased expression of mRNA:
- Akap10, Ecm1, Lef1, St7l (PMID 15612046)
